Curated chemical-gene interactions, Comparative Toxicogenomics Database
Organism: Mus musculus

Interactions in context:
- ATG5 protein inhibits the reaction [the compound inhibits the reaction [Carbon Tetrachloride results in increased activity of GPT protein]] (PMID 33549628)
- ATG5 protein inhibits the reaction [the compound inhibits the reaction [Carbon Tetrachloride results in increased expression of CD34 protein]] (PMID 33549628)
- ATG5 protein inhibits the reaction [the compound inhibits the reaction [Carbon Tetrachloride results in increased expression of KDR protein]] (PMID 33549628)
- ATG5 protein inhibits the reaction [the compound inhibits the reaction [Carbon Tetrachloride results in increased expression of PECAM1 protein]] (PMID 33549628)
- ATG5 protein inhibits the reaction [the compound inhibits the reaction [Carbon Tetrachloride results in increased expression of VEGFA protein]] (PMID 33549628)
- ATG5 protein inhibits the reaction [the compound inhibits the reaction [Carbon Tetrachloride results in increased expression of VWF protein]] (PMID 33549628)
- the compound inhibits the reaction [Carbon Tetrachloride results in increased expression of CD34 protein] (PMID 33549628)
- KLF5 protein inhibits the reaction [the compound inhibits the reaction [Carbon Tetrachloride results in increased expression of CD34 protein]] (PMID 33549628)
- the compound inhibits the reaction [Carbon Tetrachloride results in increased activity of GPT protein] (PMID 33549628)
- the compound inhibits the reaction [Carbon Tetrachloride results in increased expression of GPT protein] (PMID 32344006)
- KLF5 protein inhibits the reaction [the compound inhibits the reaction [Carbon Tetrachloride results in increased activity of GPT protein]] (PMID 33549628)
- the compound inhibits the reaction [Carbon Tetrachloride results in increased expression of KDR protein] (PMID 33549628)
- KLF5 protein inhibits the reaction [the compound inhibits the reaction [Carbon Tetrachloride results in increased expression of KDR protein]] (PMID 33549628)
- KLF5 protein inhibits the reaction [the compound inhibits the reaction [Carbon Tetrachloride results in increased expression of PECAM1 protein]] (PMID 33549628)
- KLF5 protein inhibits the reaction [the compound inhibits the reaction [Carbon Tetrachloride results in increased expression of VEGFA protein]] (PMID 33549628)
- KLF5 protein inhibits the reaction [the compound inhibits the reaction [Carbon Tetrachloride results in increased expression of VWF protein]] (PMID 33549628)
- the compound inhibits the reaction [Carbon Tetrachloride results in increased expression of PECAM1 protein] (PMID 33549628)
- the compound inhibits the reaction [Carbon Tetrachloride results in increased expression of POSTN protein] (PMID 32344006)
- the compound inhibits the reaction [Carbon Tetrachloride results in increased expression of VEGFA protein] (PMID 33549628)
- the compound inhibits the reaction [Carbon Tetrachloride results in increased expression of VWF protein] (PMID 33549628)

Effects on cell and tissue processes:
- ATG5 protein inhibits the reaction [the compound inhibits the reaction [Carbon Tetrachloride results in increased alkaline phosphatase activity]], in Serum (PMID 33549628)
- the compound inhibits the reaction [Carbon Tetrachloride results in increased alkaline phosphatase activity], in Serum (PMID 33549628)
- KLF5 protein inhibits the reaction [the compound inhibits the reaction [Carbon Tetrachloride results in increased alkaline phosphatase activity]], in Serum (PMID 33549628)
- the compound inhibits the reaction [Carbon Tetrachloride affects collagen metabolic process], in Serum (PMID 32344006)
- ATG5 protein inhibits the reaction [the compound inhibits the reaction [[Carbon Tetrachloride affects hyaluronan metabolic process] which results in increased abundance of Hyaluronic Acid]], in Serum (PMID 33549628)
- the compound inhibits the reaction [[Carbon Tetrachloride affects hyaluronan metabolic process] which results in increased abundance of Hyaluronic Acid], in Serum (PMID 33549628)
- KLF5 protein inhibits the reaction [the compound inhibits the reaction [[Carbon Tetrachloride affects hyaluronan metabolic process] which results in increased abundance of Hyaluronic Acid]], in Serum (PMID 33549628)
- the compound inhibits the reaction [Carbon Tetrachloride results in increased inflammatory response], in Liver (PMID 32344006)
- ATG5 protein inhibits the reaction [the compound inhibits the reaction [Carbon Tetrachloride results in increased lactate dehydrogenase activity]], in Serum (PMID 33549628)
- the compound inhibits the reaction [Carbon Tetrachloride results in increased lactate dehydrogenase activity], in Serum (PMID 33549628)
- KLF5 protein inhibits the reaction [the compound inhibits the reaction [Carbon Tetrachloride results in increased lactate dehydrogenase activity]], in Serum (PMID 33549628)
- ATG5 protein inhibits the reaction [the compound inhibits the reaction [Carbon Tetrachloride results in increased L-aspartate:2-oxoglutarate aminotransferase activity]], in Serum (PMID 33549628)
- the compound inhibits the reaction [Carbon Tetrachloride results in increased L-aspartate:2-oxoglutarate aminotransferase activity], in Serum (PMID 33549628)
- KLF5 protein inhibits the reaction [the compound inhibits the reaction [Carbon Tetrachloride results in increased L-aspartate:2-oxoglutarate aminotransferase activity]], in Serum (PMID 33549628)
- the compound inhibits the reaction [[Carbon Tetrachloride affects mucopolysaccharide metabolic process] which results in increased abundance of Hyaluronic Acid], in Serum (PMID 32344006)

Compound: curcumol (MeSH C022801)
